Reaction: H(+) + hydroquinone + O2 + NADPH = NADP(+) + benzene-1,2,4-triol + H2O
Mass and charge balanced.
Compounds:
- H(+) (MNXM1; mnx:PROTON), H, charge 1, SMILES [H+]
- hydroquinone (MNXM376; chebi:17594), C6H6O2, charge 0, SMILES OC1=CC=C(O)C=C1
- O2 (MNXM735438; chebi:15379), O2, charge 0, SMILES O=O
- NADPH (MNXM738702; chebi:57783), C21H26N7O17P3, charge -4, SMILES NC(=O)C1=CN([C@@H]2O[C@H](COP(=O)([O-])OP(=O)([O-])OC[C@H]3O[C@@H](N4C=NC5=C4N=CN=C5N)[C@H](OP(=O)([O-])[O-])[C@@H]3O)[C@@H](O)[C@H]2O)C=CC1
- NADP(+) (MNXM5; chebi:58349), C21H25N7O17P3, charge -3, SMILES NC(=O)C1=CC=C[N+]([C@@H]2O[C@H](COP(=O)([O-])OP(=O)([O-])OC[C@H]3O[C@@H](N4C=NC5=C4N=CN=C5N)[C@H](OP(=O)([O-])[O-])[C@@H]3O)[C@@H](O)[C@H]2O)=C1
- benzene-1,2,4-triol (MNXM722; chebi:16971), C6H6O3, charge 0, SMILES OC1=CC=C(O)C(O)=C1
- H2O (WATER; mnx:WATER), H2O, charge 0, SMILES [H]O[H]

The same reaction in each source database:
- KEGG: Hydroquinone + NADPH + H+ + Oxygen <=> Benzene-1,2,4-triol + NADP+ + H2O
- SABIO-RK: H+ + NADPH + O2 + Hydroquinone = H2O + NADP+ + Benzene-1,2,4-triol
- ModelSEED: NADPH + O2 + H+ + Quinol = H2O + NADP + Hydroxyquinol

Names: R06851; NAD(P)H dehydrogenase (quinone)
EC numbers: 1.14.13.-; 1.6.5.2 (NAD(P)H dehydrogenase (quinone))
Source identifiers: KEGG R06851, SABIO-RK 6426, ModelSEED rxn04666
MetaNetX MNXR110590
